MNXR178512: RXN0-6546.c

Reaction: CHEY-MONOMER (MNXM499357) + MONOMER0-4206 (MNXM570889) = PHOSPHO-CHEY (MNXM680519) + PROTEIN-CHEA (MNXM680846)
Not balanced or not checked.
Compounds:
- CHEY-MONOMER (MNXM499357; seedM:cpd28717)
- MONOMER0-4206 (MNXM570889; seedM:cpd29393)
- PHOSPHO-CHEY (MNXM680519; seedM:cpd29496)
- PROTEIN-CHEA (MNXM680846; seedM:cpd29527)

The same reaction in each source database:
- ModelSEED rxn28777 (RXN0-6546.c): CHEY-MONOMER + MONOMER0-4206 = PHOSPHO-CHEY + PROTEIN-CHEA
